# Pilomatrixoma
Organism: Homo sapiens
Source: DisGeNet, disease

Members (4):
1. CTNNB1, MUTYH, OVOL1, OVOL2